Stephanou2019 - pH as a potential therapeutic target to improve temozolomide antitumor efficacy (BioModels MODEL1909300003)

Publication: PMID 30705757
Annotated as: EFO:0000311, NCIT:C1244, NCIT:C3058

Abstract: Despite intensive treatments including temozolomide (TMZ) administration, glioblastoma patient prognosis remains dismal and innovative therapeutic strategies are urgently needed. A systems pharmacology approach was undertaken to investigate TMZ pharmacokinetics‐pharmacodynamics (PK‐PD) incorporating the effect of local pH, tumor spatial configuration and micro‐environment. A hybrid mathematical framework was designed coupling ordinary differential equations describing the intracellular reactions, with a spatial cellular automaton to individualize the cells. A differential drug impact on tumor and healthy cells at constant extracellular pH was computationally demonstrated as TMZ‐induced DNA damage was larger in tumor cells as compared to normal cells due to less acidic intracellular pH in cancer cells. Optimality of TMZ efficacy defined as maximum difference between damage in tumor and healthy cells was reached for extracellular pH between 6.8 and 7.5. Next, TMZ PK‐PD in a solid tumor was demonstrated to highly depend on its spatial configuration as spread cancer cells or fragmented tumors presented higher TMZ‐induced damage as compared to compact tumor spheroid. Simulations highlighted that smaller tumors were less acidic than bigger ones allowing for faster TMZ activation and their closer distance to blood capillaries allowed for better drug penetration. For model parameters corresponding to U87 glioma cells, inter‐cell variability in TMZ uptake play no role regarding the mean drug‐induced damage in the whole cell population whereas this quantity was increased by inter‐cell variability in TMZ efflux which was thus a disadvantage in terms of drug resistance. Overall, this study revealed pH as a new potential target to significantly improve TMZ antitumor efficacy.
Change the value of pH for different cases.

Compartments: compartment (size 1) NCIT:C13413

Species
- TMZ intracellular dynamics T_i: symbol TMZ_intracellular_dynamics_T_i; initial 62; NCIT:C1244
- TMZ extracellular concentration T_o: symbol TMZ_extracellular_concentration_T_o; initial 0; NCIT:C1244
- MTIC M_i: symbol MTIC_M_i; initial 0; CHEBI:72568
- Cation C_i: symbol Cation_C_i; initial 0; CHEBI:36916
- DNA adducts: symbol DNA_adducts; initial 0; NCIT:C1510

Reactions
1. TMZ trasnformation 1 into To: (nothing) => TMZ extracellular concentration T_o
   modifier: TMZ intracellular dynamics T_i (raises the rate)
   rate = compartment * TMZ_transformation_1(P_T2, k_Te, TMZ_intracellular_dynamics_T_i, V_o)
   GO:0006810
2. TMZ transformation1 from Ti: TMZ intracellular dynamics T_i => (nothing)
   modifier: TMZ intracellular dynamics T_i
   rate = compartment * TMZ_transformation_1(P_T2, k_Ti, TMZ_intracellular_dynamics_T_i, V_i)
   GO:0006810
3. TMZ transformation2 into Ti: (nothing) => TMZ intracellular dynamics T_i
   modifier: TMZ extracellular concentration T_o (raises the rate)
   rate = compartment * TMZ_transformation_2(P_T, TMZ_extracellular_concentration_T_o, V_i)
   GO:0006810
4. TMZ transformation2 from To: TMZ extracellular concentration T_o => (nothing)
   modifier: TMZ extracellular concentration T_o
   rate = compartment * TMZ_transformation_2(P_T, TMZ_extracellular_concentration_T_o, V_o)
   GO:0006810
5. Activation of MTIC: (nothing) => MTIC M_i
   modifier: TMZ intracellular dynamics T_i (raises the rate)
   rate = compartment * Activation_of_MTIC_0(k_Ti, TMZ_intracellular_dynamics_T_i)
6. Production of Cation: MTIC M_i => Cation C_i
   rate = compartment * Production_of_Caution(k_M, MTIC_M_i)
7. Degradation of Cation: Cation C_i => (nothing)
   rate = compartment * Degradation_of_Cation_0(k_cat, Cation_C_i)
8. DNA adducts formation: Cation C_i => DNA adducts
   rate = compartment * DNA_adducts_formation_0(k_add, Cation_C_i)

Rules and equations
- k_Ti = o_k_T * exp(lambda_T * pHi)
- k_M = o_k_M * exp((-lambda_M) * pHi)
- k_Te = o_k_T * exp(lambda_T * pHe)

Functions
- DNA_adducts_formation_0(k_add, C_i) = k_add * C_i
- Activation_of_MTIC_0(k_Ti, T_i) = k_Ti * T_i
- Degradation_of_Cation_0(k_cat, C_i) = k_cat * C_i
- Production_of_Caution(k_M, M_i) = k_M * M_i
- TMZ_transformation_1(P_T2, k_T, T_i, V) = (P_T2 / V + k_T) * T_i
- TMZ_transformation_2(P_T, T_o, V) = P_T * T_o / V

Parameters
P_T = 4.34e-09; P_T2 = 9.14e-09; V_o = 2.5e-05; o_k_T = 1.1e-07; lambda_T = 2.09; pHe = 7.4741; pHi = 5.7822; V_i = 8e-12; o_k_M = 292; lambda_M = 0.31; k_cat = 6000; k_add = 0.005